Biosynthesis of amipurimycin in Streptomyces novoguineensis

Organism: Streptomyces novoguineensis (NCBI taxon 2586640)
Biosynthetic class: other
Locus: MH534949.1
Annotation: completeness unknown, quality questionable, entry retired (Duplicate of BGC0001957).

Compounds
amipurimycin: C20H29N7O8, 495.2078 Da; SMILES C1CC(C(C1)N)C(=O)NC(C2CC(C(C(O2)N3C=NC4=CN=C(N=C43)N)O)(C(CO)O)O)C(=O)O; bioactivity: antifungal; database ids pubchem:162956

Genes, in cluster order
amc19 (QCX41933.1; 396 aa, - strand): Amc19. predicted role: transport
amc0 (QCX41934.1; 574 aa, + strand): Amc0. predicted role: regulatory
amcA (QCX41935.1; 260 aa, - strand): AmcA. predicted role: biosynthetic, additional; domain order PKS_KR
amc20 (QCX41936.1; 321 aa, - strand): Amc20
amc1 (QCX41937.1; 353 aa, - strand): Amc1. predicted role: biosynthetic, additional
amc2 (QCX41938.1; 334 aa, - strand): Amc2. domain order Aminotran_4
amc3a (QCX41939.1; 259 aa, + strand): Amc3a. predicted role: biosynthetic, additional
amc3b (QCX41940.1; 325 aa, + strand): Amc3b. predicted role: biosynthetic, additional
amc4 (QCX41941.1; 418 aa, + strand): Amc4
amc5 (QCX41942.1; 310 aa, + strand): Amc5
amc6 (QCX41943.1; 496 aa, + strand): Amc6
amc7 (QCX41944.1; 788 aa, + strand): Amc7. predicted role: biosynthetic; amp-binding domain accepting 2-ketoglutaric acid (Structure-based inference [PMID 3115026]); domain order AMP-binding - PCP
amc8 (QCX41945.1; 1001 aa, + strand): Amc8. predicted role: biosynthetic; domain order PKS_KS(Hybrid-KS) - PKS_AT - PCP
amc9 (QCX41946.1; 280 aa, + strand): Amc9. predicted role: biosynthetic, additional
amc10 (QCX41947.1; 87 aa, + strand): Amc10. predicted role: biosynthetic, additional; domain order PP-binding
amc11 (QCX41948.1; 376 aa, + strand): Amc11. predicted role: biosynthetic, additional; domains Acyl-CoA_dh_N, Acyl-CoA_dh_M, Acyl-CoA_dh_1
amc12 (QCX41949.1; 360 aa, + strand): Amc12. predicted role: biosynthetic, additional
amc13 (QCX41950.1; 207 aa, + strand): Amc13. predicted role: biosynthetic, additional
amc14 (QCX41951.1; 244 aa, + strand): Amc14. predicted role: biosynthetic, additional; domain order PKS_KR
amc15 (QCX41952.1; 203 aa, + strand): Amc15
amc16 (QCX41953.1; 270 aa, - strand): Amc16. predicted role: regulatory
amc17 (QCX41954.1; 136 aa, + strand): Amc17
amc18 (QCX41955.1; 416 aa, + strand): Amc18. predicted role: biosynthetic, additional
amcB (QCX41956.1; 88 aa, + strand): AmcB. predicted role: biosynthetic, additional; domain order PP-binding
amcC (QCX41957.1; 457 aa, + strand): AmcC. predicted role: biosynthetic, additional; domain order Aminotran_3
amcD (QCX41958.1; 155 aa, + strand): AmcD
amcE (QCX41959.1; 167 aa, + strand): AmcE. predicted role: biosynthetic, additional
amcF (QCX41960.1; 396 aa, + strand): AmcF. predicted role: biosynthetic, additional; domain order PKS_KS(Iterative-KS)
amcG (QCX41961.1; 184 aa, + strand): AmcG
amcH (QCX41962.1; 460 aa, + strand): AmcH. predicted role: biosynthetic, additional; amp-binding domain accepting succinic semialdehyde (Structure-based inference [PMID 3115026]); domain order AMP-binding

References: PMID 30990701, PMID 3115026

See also: BGC0001957